Established pathway for the conversion of 11 to 12 in the lincomycin biosynthesis
Studies of lincosamide formation complete the biosynthetic pathway for lincomycin A. Shao-An Wang, et al. Proc Natl Acad Sci U S A. 2020 Oct 6;117(40):24794-24801. PMC7547251, F7

(A) Established pathway for the conversion of 11 to 12 in the lincomycin biosynthesis. Reactions catalyzed by LmbM, CcbZ, and LmbL for the conversion of 24a to 20 are highlighted. The labeled carbons (C6, C7, and C8) in 35 to 39 are coplanar with C7 which has a sp2 configuration. The NAD+ coenzyme in the active site of CcbZ is likely located at the si face of the above plane (see 35, 39). (B) Reaction catalyzed by CDP-α-ᴅ-glucose 4,6-dehydratase. The labeled carbons (C4, C5, and C6) in 43 and 44 are also expected to be coplanar.
